Ligand: Calr
Organism: Mus musculus
Protein name: Calreticulin

Receptors in cell-cell communication lists:
Scarf1 (Scavenger receptor class F member 1): listed by Baccin 2020, Cain 2020, CellTalkDB, ConnectomeDB2025, LIANA mouse consensus, NicheNet v1, OmniPath ligrecextra, Skelly 2018; stimulation; ecm ligand; curators' verdict: incorrect; PMID 15371419
Lrp1 (Prolow-density lipoprotein receptor-related protein 1): listed by Baccin 2020, Cain 2020, CellTalkDB, ConnectomeDB2025, LIANA mouse consensus, NicheNet v1, Skelly 2018; predicted; ecm ligand; curators' verdict: incorrect; PMID 22045000, 22234309, 16239148, 14980518, 12821648
Mtnr1a (Melatonin receptor type 1A): listed by Baccin 2020, Cain 2020, LIANA mouse consensus, NicheNet v1, OmniPath ligrecextra, Skelly 2018; predicted; ecm ligand; curators' verdict: not expressed; PMID 26514267, 17215244, 28298427, 17145710
Tshr (Thyrotropin receptor): listed by Baccin 2020, Cain 2020, LIANA mouse consensus, NicheNet v1, OmniPath ligrecextra, Skelly 2018; predicted; ecm ligand; curators' verdict: not expressed; PMID 12383251, 16189514
Itga2b (Integrin alpha-IIb): listed by Cain 2020, LIANA mouse consensus, NicheNet v1, OmniPath ligrecextra, Skelly 2018; predicted; PMID 14985176
Itga3 (Integrin alpha-3): listed by Cain 2020, LIANA mouse consensus, NicheNet v1, OmniPath ligrecextra, Skelly 2018; predicted; PMID 11327697, 1911778, 8006073
Itgav (Integrin alpha-V): listed by Cain 2020, LIANA mouse consensus, NicheNet v1, OmniPath ligrecextra, Skelly 2018; predicted; PMID 12196561
Mpl (Thrombopoietin receptor): listed by CellTalkDB, LIANA mouse consensus; PMID 26951227, 29288169, 28741795
A0A0R4J0I9: listed by OmniPath ligrecextra; PMID 14980518, 12821648, 11560994, 16239148
Cd40 (Tumor necrosis factor receptor superfamily member 5): listed by NicheNet v1; predicted
Cd44 (CD44 antigen): listed by NicheNet v1; predicted
Egfr (Epidermal growth factor receptor): listed by NicheNet v1; predicted
Fas (Tumor necrosis factor receptor superfamily member 6): listed by NicheNet v1; predicted
Hmmr (Hyaluronan mediated motility receptor): listed by NicheNet v1; predicted
Il7r (Interleukin-7 receptor subunit alpha): listed by NicheNet v1; predicted
Itga5 (Integrin alpha-5): listed by NicheNet v1; predicted
Lgr4 (Leucine-rich repeat-containing G protein-coupled receptor 4): listed by NicheNet v1; predicted
Lrp5 (Low-density lipoprotein receptor-related protein 5): listed by NicheNet v1; predicted
Mylk (Myosin light chain kinase, smooth muscle): listed by NicheNet v1; predicted
Ncstn (Nicastrin): listed by NicheNet v1; predicted
Ntrk1 (High affinity nerve growth factor receptor): listed by NicheNet v1; predicted
O19441: listed by OmniPath ligrecextra; PMID 32196115
Q31093: listed by OmniPath ligrecextra; PMID 32196115
Q4KN81: listed by OmniPath ligrecextra; PMID 32196115